# Childhood-onset neurodegeneration with cerebellar atrophy
KEGG disease H02738
Category: Nervous system disease

Childhood-onset neurodegeneration with cerebellar atrophy (CONDCA) is a lower motor neuron disorder due to biallelic loss-of-function mutations in AGTPBP1. Patients generally presented with muscular hypotonia, global developmental delays, and cerebellar atrophy on brain imaging from early infancy, followed by progressive worsening of neurological function. AGTPBP1 encodes cytosolic carboxypeptidase 1 (CCP1) involved in tubulin deglutamylation.

Genes
* (CONDCA) AGTPBP1 (ATP/GTP binding carboxypeptidase 1)

Classification
* Human diseases in ICD-11 classification > 08 Diseases of the nervous system > 8E7Y  Other specified diseases of the nervous system

Cross-references
* ICD-11: 8E7Y
* OMIM: 618276

References
* Shashi V et al. Loss of tubulin deglutamylase CCP1 causes infantile-onset neurodegeneration. EMBO J 37:embj.2018100540 (2018) doi:10.15252/embj.2018100540
* Karakaya M et al. Biallelic variant in AGTPBP1 causes infantile lower motor neuron degeneration and cerebellar atrophy. Am J Med Genet A 179:1580-1584 (2019) doi:10.1002/ajmg.a.61198
